Candidate Homo sapiens genes, from OCR of the figure and alias matching: SP5, SP4, SP3, SP6, SP9, SP7, SP2, SP1, SP8, MRE11, RAD50, RAD51, RTEL1, MSH5, MSH4

Caption: The meiotic recombination pathway in C. elegans. Here one homolog is depicted in black and the other is shown in red. Meiotic recombination is initiated by formation of DSBs. The topoisomerase-like enzyme SPO-11 catalyzes the cleavage of the double-stranded DNA of one sister chromatid. Both 5′ ends of the DSB are rapidly resected by MRE-11, RAD-50, and COM-1 to reveal 3′ single-stranded tails, on which RAD-51 forms a filament. RAD-54 promotes invasion by one end of the DSB into the DNA duplex of the homolog to form the nascent D-loop structure. As DNA synthesis occurs, the D-loop expands. The D-loop structure is processed by two major pathways to yield COs and NCOs. COs, which hold bivalents together, arise from the formation of stable single-end invasions, followed by second end capture and then the formation of double Holliday junctions, which are cleaved by a currently unknown resolvase. NCOs arise from either processing of double Holliday junctions or the synthesis-dependent strand-annealing pathway, through which the invading end of the DSB is ejected so that it can anneal with its sister chromatid. Following annealing, DNA synthesis and ligation occur to complete the formation of NCOs
Paper: Meiotic Development in Caenorhabditis elegans. Doris Y. Lui, et al. Adv Exp Med Biol. ;757:133-170. PMC3764601, Fig. 6.4
Pathway figure: The meiotic recombination pathway in C
